Text mining of the figure suggests these Homo sapiens genes: PRKAA1, PRKAA2, PRKAB1, PRKAB2, PRKAG1, PRKAG2, PRKAG3, ABL2, RERE, ATP8A2

Caption: Possible mechanism of Arg or NCG on the regulation of the hepatic energy status and mitochondrial function in IUGR suckling Hu lambs. Arg = l-arginine; NCG = N-carbamylglutamate; IUGR = intrauterine growth retardation; TCA = tricarboxylic acid cycle; ATP = adenosine triphosphate; AMPK = adenosine monophosphate-activated protein kinase; PGC1α = peroxisome proliferator-activated receptor γ coactivator-1α; TFAM = transcription factor A, mitochondrial.
Paper: Dietary N-carbamylglutamate or l-arginine supplementation improves hepatic energy status and mitochondrial function and inhibits the AMP-activated protein kinase-peroxisome proliferator-activated receptor γ coactivator-1α-transcription factor A pathway in intrauterine-growth-retarded suckling lambs. Hao Zhang, et al. Anim Nutr. 2021 Sep;7(3):859-867. PMC8379647, F3
Pathway figure: Regulation of the hepatic energy status and mitochondrial function
